Serine/threonine-protein kinase tousled-like 1 (gene TLK1, UniProt Q9UKI8, HMDBP01468, locus 2q31.1); also called PKU-beta, Tousled-like kinase 1

Organism: Homo sapiens
EC: 2.7.11.1
Location: Nucleus
General function: Involved in protein kinase activity
Specific function: Rapidly and transiently inhibited by phosphorylation following the generation of DNA double-stranded breaks during S- phase. This is cell cycle checkpoint and ATM-pathway dependent and appears to regulate processes involved in chromatin assembly. Isoform 3 phosphorylates and enhances the stability of the t-SNARE SNAP23, augmenting its assembly with syntaxin. Isoform 3 protects the cells from the ionizing radiation by faciliting the repair of DSBs. In vitro, phosphorylates histone H3 at 'Ser-10'
Domains: Pkinase (PF00069)

Associated metabolites:
Magnesium

Gene Ontology:
Function: adenyl ribonucleotide binding; protein kinase activity; protein serine/threonine kinase activity; transferase activity, transferring phosphorus-containing groups; transferase activity; catalytic activity; binding; atp binding; adenyl nucleotide binding; nucleoside binding; purine nucleoside binding; kinase activity
Process: metabolic process; cellular metabolic process; phosphorylation; protein amino acid phosphorylation; phosphate metabolic process; phosphorus metabolic process

References:
PMID 15489334, PMID 19690332, PMID 19369195, PMID 15302935, PMID 17081983, PMID 12168954, PMID 8590280, PMID 17344846, PMID 9427565, PMID 10523312, PMID 11470414, PMID 12660173, PMID 10588641, PMID 11314006